Relations of Homo sapiens SMIM31 in Comparative Toxicogenomics Database, through Pathway Commons

SMIM31 is affected by Aflatoxin B2 alpha [PMID 30157460]; bisphenol A [PMID 31601247].